Pathway: galactarate degradation
Organism: Salmonella gallinarum (strain 287/91 / NCTC 13346)

Class: Carbohydrate acid metabolism

Sub-pathway: D-glycerate from galactarate
Step 2 of 3: 5-keto-4-deoxy-D-glucarate aldolase, gene garL (SG3145), UniProt B5REK4, EC 4.1.2.20
  5-dehydro-4-deoxy-D-glucarate = 2-hydroxy-3-oxopropanoate + pyruvate [RHEA:27726]
  2-dehydro-3-deoxy-D-glucarate = 2-hydroxy-3-oxopropanoate + pyruvate [RHEA:10268]
  Cofactors: Mg(2+)
  Evidence for the pathway: by sequence model
